# Selvigaltin (USAN/INN)
KEGG drug D12763

## Properties
Formula: C19H16BrF3N4O4S
Exact mass: 532.0028
Mol weight: 533.32

## Efficacy
Antineoplastic, Galectin-3 inhibitor

## Targets
LGALS3

## Classification
Target-based classification of drugs > Not elsewhere classified > Organismal systems > Immune system > LGALS3

## Comment
Treatment of liver disease and cancer

## Cross-references
CAS: 1978336-95-6
PubChem: 497621176
PDB-CCD: JU0[PDBj]
